Network: Escherichia EspH to LPA-GNA12/13-RhoA signaling pathway
KEGG network element N01088, Homo sapiens
Type: Pathogen

## Definition
EspH -| (ARHGEF12,ARHGEF1)

## Steps
(1) EspH (espH) inhibits (ARHGEF12,ARHGEF1).

## Perturbants
  K12788 (EspH)  espH; LEE-encoded effector EspH

## Genes
  ARHGEF12; Rho guanine nucleotide exchange factor 12 (GeneID 23365)
  ARHGEF1; Rho guanine nucleotide exchange factor 1 (GeneID 9138)

## Network maps
  Pathogenic Escherichia coli (nt06180)

## Pathways
  Pathogenic Escherichia coli infection (hsa05130)

## Diseases
  Enterohemorrhagic Escherichia coli (EHEC) infection (H00277)
  Enteropathogenic Escherichia coli (EPEC) infection (H00278)

## References
  Dong N et al. A bacterial effector targets host DH-PH domain RhoGEFs and antagonizes macrophage phagocytosis. EMBO J 29:1363-76 (2010) doi:10.1038/emboj.2010.33
